MNXR113945: UDP-N-acetyl-alpha-D-galactosamine:N-acetyl-beta-D-glucosaminyl-(1->4)-alpha-D-mannosyl-threonyl-[protein] 3-beta-N-acetyl-D-galactosaminyltransferase

Reaction: UDP-N-acetyl-alpha-D-galactosamine + 3-O-[N-Acetyl-beta-D-glucosaminyl-(1->4)-alpha-D-mannosyl]-L-threonyl-[protein] = UDP + 3-O-[N-Acetyl-beta-D-galactosaminyl-(1->3)-N-acetyl-beta-D-glucosaminyl-(1->4)-alpha-D-mannosyl]-L-threonyl-[protein] + H(+)
Mass and charge balanced.
Compounds:
- UDP-N-acetyl-alpha-D-galactosamine (MNXM1100890; chebi:67138), C17H25N3O17P2, charge -2, SMILES CC(=O)N[C@H]1[C@@H](OP(=O)([O-])OP(=O)([O-])OC[C@H]2O[C@@H](N3C=CC(=O)NC3=O)[C@H](O)[C@@H]2O)O[C@H](CO)[C@H](O)[C@@H]1O
- 3-O-[N-Acetyl-beta-D-glucosaminyl-(1->4)-alpha-D-mannosyl]-L-threonyl-[protein] (MNXM147792; keggC:C20723), C19H31N3O13*2, charge 0, SMILES [*]NC(=O)[C@@H](NC([*])=O)[C@@H](C)O[C@H]1O[C@H](CO)[C@@H](O[C@@H]2O[C@H](CO)[C@@H](O)[C@H](O)[C@H]2NC(C)=O)[C@H](O)[C@@H]1O
- UDP (MNXM1102128; chebi:58223), C9H11N2O12P2, charge -3, SMILES O=C1C=CN([C@@H]2O[C@H](COP(=O)([O-])OP(=O)([O-])[O-])[C@@H](O)[C@H]2O)C(=O)N1
- 3-O-[N-Acetyl-beta-D-galactosaminyl-(1->3)-N-acetyl-beta-D-glucosaminyl-(1->4)-alpha-D-mannosyl]-L-threonyl-[protein] (MNXM148646; keggC:C20734), C27H44N4O18*2, charge 0, SMILES [*]NC(=O)[C@@H](NC([*])=O)[C@@H](C)O[C@H]1O[C@H](CO)[C@@H](O[C@@H]2O[C@H](CO)[C@@H](O)[C@H](O[C@@H]3O[C@H](CO)[C@H](O)[C@H](O)[C@H]3NC(C)=O)[C@H]2NC(C)=O)[C@H](O)[C@@H]1O
- H(+) (MNXM1; mnx:PROTON), H, charge 1, SMILES [H+]
EC numbers: 2.4.1.313 (protein O-mannose beta-1,3-N-acetylgalactosaminyltransferase)

The same reaction in each source database:
- KEGG R10620 (UDP-N-acetyl-alpha-D-galactosamine:N-acetyl-beta-D-glucosaminyl-(1->4)-alpha-D-mannosyl-threonyl-[protein] 3-beta-N-acetyl-D-galactosaminyltransferase): 3-O-[N-Acetyl-beta-D-glucosaminyl-(1->4)-alpha-D-mannosyl]-L-threonyl-[protein] + UDP-N-acetyl-D-galactosamine <=> 3-O-[N-Acetyl-beta-D-galactosaminyl-(1->3)-N-acetyl-beta-D-glucosaminyl-(1->4)-alpha-D-mannosyl]-L-threonyl-[protein] + UDP
- ModelSEED rxn40369 (UDP-N-acetyl-alpha-D-galactosamine:N-acetyl-beta-D-glucosaminyl-(1->4)-alpha-D-mannosyl-threonyl-[protein] 3-beta-N-acetyl-D-galactosaminyltransferase): UDP-N-acetyl-D-galactosamine + 3-O-[N-Acetyl-beta-D-glucosaminyl-(1->4)-alpha-D-mannosyl]-L-threonyl-[protein] = UDP + 3-O-[N-Acetyl-beta-D-galactosaminyl-(1->3)-N-acetyl-beta-D-glucosaminyl-(1->4)-alpha-D-mannosyl]-L-threonyl-[protein]
